# Isocitrate dehydrogenase [NADP] cytoplasmic (gene IDH1, UniProt Q9XSG3, BMDBP00516)

Organism: Bos taurus
Type: enzyme
EC: 1.1.1.42, 1.1.1.-
General function: Energy production and conversion
Specific function: May act as a corneal epithelial crystallin and may be involved in maintaining corneal epithelial transparency.

## Reactions
Isocitric acid + NADP => Oxoglutaric acid + NADPH + Carbon dioxide

## Associated metabolites
Isocitric acid; Oxoglutaric acid; NADP; NADPH; Magnesium; NAD; Manganese; NADH; Oxalosuccinic acid